# BirA regulon

Organism: Geobacillus kaustophilus HTA426
Source: RegPrecise 3
Regulator type: Transcription factor
Regulation mode: repressor
Size: 7 genes in 5 operons
Method: comparative genomics reconstruction; positions are relative to the first gene's start codon

Regulated operons:
- bioH. Site: ATGTAAAC-(15)-GTTTACAA at -330 (score 8.5). Genes: bioH (GK3098): Biotin synthesis protein bioH.
- bioB. Site: AAGTAAAC-(15)-GTTGACAA at -86 (score 7.8). Genes: bioB (GK1570): Biotin synthase (EC 2.8.1.6).
- bioF. Site: ATGTAAAC-(15)-GTTTACAT at -46 (score 8.4). Genes: bioF (GK2128): 8-amino-7-oxononanoate synthase (EC 2.3.1.47).
- bioY-bioD-bioA. Site: ATGTAAAC-(15)-GTTGACAA at -84 (score 8.5). Genes: bioY (GK3018): Substrate-specific component BioY of biotin ECF transporter; bioD (GK3017): Dethiobiotin synthetase (EC 6.3.3.3); bioA (GK3016): Adenosylmethionine-8-amino-7-oxononanoate aminotransferase (EC 2.6.1.62).
- bioY1. Site: TTGTTAAC-(15)-GTTTACAT at -31 (score 8.6). Genes: bioY1 (GK2944): Substrate-specific component BioY of biotin ECF transporter.

Biological process: Biotin biosynthesis
Effector: Biotin
Regulator family: BirA
Regulator locus tag: GK2180
Regulog: BirA - Bacillales
